# The ShoB Pore-forming Toxin (ShoB) Family (TC 1.C.135)

Transporter Classification Database family. Class 1: Channels/Pores; subclass 1.C: Pore-Forming Toxins (Proteins and Peptides). 2 transport systems.

1.C.135.1.1  ShoB pore-forming toxin, also called RyfB or YphI, of 26 aas with 1 TMS. More is known about how their expression is regulated than their biological function. Although all are found in E. coli and closely related bacteria, there is great variation among species as to which loci they possess. Fozo 2012 discussed how these sRNA antitoxins prevent toxin production and how the distribution of these loci across species may be providing insights into their true function. Overexpression causes cessation of growth and rapid membrane depolarization. Overexpression induces the stress-response and the induction of a number of membrane protein-encoding genes (Fozo et al. 2008).
Example: ShoB of E. coli
Substrates: inorganic ion
Protein: shoB (C1P611) - Small toxic protein ShoB - Escherichia coli (strain K12) - 1 TMS - Membrane / Single-pass membrane protein

1.C.135.1.2  Small toxic protein shoB osf 32 aas and 1 TMS.
Example: ShoB of Salmonella enterica subsp. enterica
Protein: EBG7972349.1 - small toxic protein shoB - Salmonella enterica subsp. enterica serovar Newport - 1 TMS